# hsa-miR-383-5p
Organism: Homo sapiens
Identifier: MIMAT0000738

Regulation collected from pathway and interaction resources:
- STAT3 (Signal transducer and activator of transcription 3) represses transcription of hsa-miR-383-5p [TransmiR; PMID 26261078]